Curated chemical-gene interactions, Comparative Toxicogenomics Database
Organism: Homo sapiens

Interactions in context:
- the compound inhibits the reaction [Cadmium Chloride results in increased phosphorylation of NDRG1 protein] (PMID 25128767)

Compound: EMD 638683 (MeSH C569030)
